Text mining of the figure suggests these Homo sapiens genes: IL4, TGFB1, TGFB2, TGFB3, IL10, CD8A, CD8B, SOAT1, STAT1, STAT2, STAT3, STAT4, STAT6, STAT5A, STAT5B, JAK1, JAK2, JAK3, TYK2, KRAS, HRAS, NRAS, MAPK1, MAPK3, MAPK11, MAPK12, MAPK13, MAPK14, MAPK8, MAPK9, MAPK10, CD4, TRA, TRB, TRD, TRG

Caption: The specific mechanism of MHC-II in tumors. This figure summarizes the complex regulatory mechanisms, immunologic functions, and immune escape pathways associated with tsMHC-II expression in cancer. Expression. The regulation of MHC-II expression is shown in two signaling pathways. tsMHC-II expression on tumor cells is primarily induced by cytokines, such as IFN-γ and IL-4, through the JAK/STAT signaling pathway, which drives CIITA transcription. Conversely, immunosuppressive factors, including TGF-β and IL-10, inhibit MHC-II expression via the RAS/MAPK signaling pathway. Function. tsMHC-II enables tumor cells to present antigens to CD4⁺ T cells when expressed, resulting in CD4⁺ T cell activation and Th1 polarization. Activated CD4+ T cells support CD8+ T cell cytotoxicity, enhance dendritic cell and B cell functions, and secrete IFN-γ, which reprograms the TME toward a more inflamed and immunoresponsive state. CD4⁺ T cells mediate cytotoxicity against MHC-II⁺ tumor cells in some situations. Immune Escape. Downregulation or loss of tsMHC-II expression restricts antigen presentation, limits CD4+ T cell priming, and promotes recruitment of Tregs, fostering an immunosuppressive microenvironment. In addition, increased IFN-γ signaling associated with tsMHC-II expression can induce PD-L1 upregulation on tumor cells, forming a negative feedback loop that dampens T cell activity. Taken together, this figure underscores the dual-edged role of tsMHC-II in shaping antitumor immunity and immune escape, highlighting the therapeutic implications. APC: antigen-presenting cell; CIITA: class II transactivator; DC: dendritic cell; IFN-γ: interferon gamma; IL-4: interleukin-4; IL-10: interleukin-10; JAK/STAT: Janus kinase/signal transducer and activator of transcription; MHC-II: major histocompatibility complex class II; PD-L1: programmed death-ligand 1; RAS/MAPK: RAS/mitogen-activated protein kinase pathway; TGF-β: transforming growth factor beta; Th1: T helper type 1 cell; TME: tumor microenvironment; Treg: regulatory T cell; tsMHC-II: tumor-specific MHC class II. The figure was created by Figdraw
Paper: Biological mechanism and immune response of MHC-II expression in tumor cells. Mengya Zhou, et al. Cancer Biol Med. 2025 Nov 15;22(11). PMC12624811, F2
Pathway figure: Specific mechanism of MHC-II in tumors
